Organism: Parabacteroides distasonis (strain ATCC 8503 / DSM 20701 / CIP 104284 / JCM 5825 / NCTC 11152)

Regulator: Arginine repressor, gene argR (BDI_0071), UniProt A6L852
  Location: Cytoplasm
  Function: Regulates arginine biosynthesis genes.

Sub-pathway: L-arginine from L-ornithine and carbamoyl phosphate
Step 3 of 3: Argininosuccinate lyase, gene argH (BDI_3689), UniProt A6LI67, EC 4.3.2.1
  2-(N(omega)-L-arginino)succinate = fumarate + L-arginine [RHEA:24020]
  Location: Cytoplasm
  Evidence for the pathway: by sequence model

Sub-pathway: N(2)-acetyl-L-ornithine from L-glutamate
Step 2 of 4: Acetylglutamate kinase, gene argB (BDI_0488), UniProt A6L9A0, EC 2.7.2.8
  N-acetyl-L-glutamate + ATP = N-acetyl-L-glutamyl 5-phosphate + ADP [RHEA:14629]
  Location: Cytoplasm
  Evidence for the pathway: by sequence model
Step 3 of 4: N-acetyl-gamma-glutamyl-phosphate reductase, gene argC (BDI_0068), UniProt A6L849, EC 1.2.1.38
  N-acetyl-L-glutamate 5-semialdehyde + phosphate + NADP(+) = N-acetyl-L-glutamyl 5-phosphate + NADPH + H(+) [RHEA:21588]
  Location: Cytoplasm
  Evidence for the pathway: by sequence model

Pathway: L-arginine biosynthesis (amino-acid biosynthesis) in Parabacteroides distasonis (strain ATCC 8503 / DSM 20701 / CIP 104284 / JCM 5825 / NCTC 11152).
